SNR86 (SGD:S000119075)
GO-CAM causal activity model. Organism: Saccharomyces cerevisiae S288C.

Annotated activities:
- SNR86 acts in rRNA pseudouridine synthesis [PMID 15923376]
- SNR86 has rRNA pseudouridylation guide activity [PMID 15923376]
Other statements:
- SNR86 (located in nucleolus) [PMID 15923376]
- SNR86 (part of box H/ACA snoRNP complex) [PMID 15923376]